FAM76A (Homo sapiens): relations recorded in Comparative Toxicogenomics Database
Pathway Commons computed the links between genes from records about chemicals. Many just mean that two genes share a chemical or a treatment in the cited papers.

FAM76A has its expression controlled by INS [PMID 28628672].
FAM76A is affected by (-)-epigallocatechin 3-gallate [PMID 22079256]; 3-isobutyl-1-methyl-7H-xanthine [PMID 28628672]; 4,4'-sulfonyldiphenol [PMID 28628672]; N(alpha)-methyl-L-tryptophan [PMID 31054353]; Resveratrol [PMID 23557933]; aflatoxin B1 [PMID 30157460]; benzo[a]pyrene [PMID 27901495, 30157460]; bortezomib [PMID 20977926]; butanal [PMID 26079696]; caffeine [PMID 35688186]; dexamethasone [PMID 28628672]; doxorubicin [PMID 29803840]; indometacin [PMID 28628672]; methyl methanesulfonate [PMID 23649840]; paracetamol [PMID 22230336, 33387578]; potassium chromate [PMID 22079256]; sodium arsenite [PMID 28589171]; sunitinib [PMID 31533062].